Pathway: protein lipoylation via endogenous pathway
Organism: Bacillus cereus (strain ZK / E33L)

Class: Protein modification

Sub-pathway: protein N(6)-(lipoyl)lysine from octanoyl-[acyl-carrier-protein]
Member: Lipoyl synthase, gene lipA (BCE33L4698), UniProt Q631Z7, EC 2.8.1.8
  [[Fe-S] cluster scaffold protein carrying a second [4Fe-4S](2+) cluster] + N(6)-octanoyl-L-lysyl-[protein] + 2 oxidized [2Fe-2S]-[ferredoxin] + 2 S-adenosyl-L-methionine + 4 H(+) = [[Fe-S] cluster scaffold protein] + N(6)-[(R)-dihydrolipoyl]-L-lysyl-[protein] + 4 Fe(3+) + 2 hydrogen sulfide + 2 5'-deoxyadenosine + 2 L-methionine + 2 reduced [2Fe-2S]-[ferredoxin] [RHEA:16585]
  Cofactors: [4Fe-4S] cluster
  Location: Cytoplasm
  Function: Catalyzes the radical-mediated insertion of two sulfur atoms into the C-6 and C-8 positions of the octanoyl moiety bound to the lipoyl domains of lipoate-dependent enzymes, thereby converting the octanoylated domains into lipoylated derivatives.
  Evidence for the pathway: by sequence model
